Schematic representation of the regulatory interactions between the new players that regulate the actin cytoskeleton
Interplay between components of a novel LIM kinase–slingshot phosphatase complex regulates cofilin. Juliana Soosairajah, et al. EMBO J. 2005 Feb 9;24(3):473-486. PMC548651, F10

Schematic representation of the regulatory interactions between the new players that regulate the actin cytoskeleton. PAK4 activates LIMK1 and inactivates SSH-1L by phosphorylation. SSH also plays a dual role. It dephosphorylates and inactivates LIMK1 and dephosphorylates and activates ADF/cofilin, resulting in a net increase in ADF/cofilin activity and actin filament turnover. The other players in this pathway are F-actin and 14-3-3ζ. F-actin is necessary for SSH-1L activity and the interaction of pSSH-1L and F-actin is modulated by 14-3-3ζ. Stimulatory (arrows) and inhibitory interactions (blocked lines) are shown.

Candidate Homo sapiens genes, from OCR of the figure and alias matching: PAK4, LIMK1, DSTN, CFL2, YWHAQ, CFL1
